MNXR165794: fatty acid alpha-dioxygenase

Reaction: (9Z,12Z,15Z)-octadecatrienoate (MNXM1108303) + O2 (MNXM735438) = (R)-2-hydroperoxy-(9Z,12Z,15Z)-octadecatrienoate (MNXM34266)
Mass and charge balanced.
Compounds:
- (9Z,12Z,15Z)-octadecatrienoate (MNXM1108303; chebi:32387), C18H29O2, charge -1, SMILES CC/C=C\C/C=C\C/C=C\CCCCCCCC(=O)[O-]
- O2 (MNXM735438; chebi:15379), O2, charge 0, SMILES O=O
- (R)-2-hydroperoxy-(9Z,12Z,15Z)-octadecatrienoate (MNXM34266; chebi:76161), C18H29O4, charge -1, SMILES CC/C=C\C/C=C\C/C=C\CCCCCC[C@@H](OO)C(=O)[O-]
EC numbers: 1.13.11.92 (fatty acid alpha-dioxygenase)

The same reaction in each source database:
- KEGG R12775: (9Z,12Z,15Z)-Octadecatrienoic acid + Oxygen <=> 2(R)-HPOT
- Rhea 16329: (9Z,12Z,15Z)-octadecatrienoate + O2 = (R)-2-hydroperoxy-(9Z,12Z,15Z)-octadecatrienoate
